One subsystem of iECNA114_1301, a genome-scale metabolic model of Escherichia coli NA114: 229 reactions and 178 genes (part 1 of 2).
The model file names no subsystems; reactions are grouped by the subsystem or pathway that their identifiers have in BiGG, VMH, KEGG or MetaCyc, so a group may be only a fragment of its pathway.

- Apoprotein + CoA => Acyl carrier protein + H+ + Adenosine 3',5'-bisphosphate in the cytosol. Acyl-carrier protein synthase (EC 2.7.8.7), encoded by acpT or acpS.
- Chorismate + L-Glutamine => 4-amino-4-deoxychorismate + L-Glutamate in the cytosol. 4-amino-4-deoxychorismate synthase (EC 2.6.1.85), encoded by pabA and pabB.
- 4-amino-4-deoxychorismate => 4-Aminobenzoate + H+ + Pyruvate in the cytosol. 4-aminobenzoate synthase (EC 4.1.3.38), encoded by pabC.
- 4-Aminobenzoate + 6-hydroxymethyl-dihydropterin pyrophosphate => Dihydropteroate + Diphosphate in the cytosol. Dihydropteroate synthase (EC 2.5.1.15), encoded by folP.
- ATP + Dihydropteroate + L-Glutamate => ADP + 7,8-Dihydrofolate + H+ + Phosphate in the cytosol. Dihydrofolate synthase (EC 6.3.2.12, 6.3.2.17), encoded by folC.
- 7,8-Dihydrofolate + H+ + NADPH <=> NADP+ + 5,6,7,8-Tetrahydrofolate in the cytosol. Dihydrofolate reductase (EC 1.5.1.3), encoded by ECNA114_1653 or folA.
- Glyceraldehyde 3-phosphate + H+ + Pyruvate => CO2 + 1-deoxy-D-xylulose 5-phosphate in the cytosol. 1-deoxy-D-xylulose 5-phosphate synthase (EC 2.2.1.7), encoded by dxs.
- 1-deoxy-D-xylulose 5-phosphate + H+ + NADPH => 2-C-methyl-D-erythritol 4-phosphate + NADP+ in the cytosol. 1-deoxy-D-xylulose reductoisomerase (EC 1.1.1.267), encoded by ECNA114_0162.
- 2-C-methyl-D-erythritol 4-phosphate + CTP + H+ => 4-(cytidine 5'-diphospho)-2-C-methyl-D-erythritol + Diphosphate in the cytosol. 2-C-methyl-D-erythritol 4-phosphate cytidylyltransferase (EC 2.7.7.60), encoded by ygbP.
- 4-(cytidine 5'-diphospho)-2-C-methyl-D-erythritol + ATP => 2-phospho-4-(cytidine 5'-diphospho)-2-C-methyl-D-erythritol + ADP + H+ in the cytosol. 4-(cytidine 5'-diphospho)-2-C-methyl-D-erythritol kinase (EC 2.7.1.148), encoded by ECNA114_1373.
- 2-phospho-4-(cytidine 5'-diphospho)-2-C-methyl-D-erythritol => 2-C-methyl-D-erythritol 2,4-cyclodiphosphate + CMP in the cytosol. 2-C-methyl-D-erythritol 2,4-cyclodiphosphate synthase (EC 4.6.1.12), encoded by ygbB.
- 2-C-methyl-D-erythritol 2,4-cyclodiphosphate + 2 Flavodoxin reduced + H+ => 2 Flavodoxin semi oxidized + 1-hydroxy-2-methyl-2-(E)-butenyl 4-diphosphate + H2O in the cytosol. 2C-methyl-D-erythritol 2,4 cyclodiphosphate dehydratase, encoded by (fldB and gcpE) or (fldA and gcpE).
- 1-hydroxy-2-methyl-2-(E)-butenyl 4-diphosphate + H+ + NADH => Dimethylallyl diphosphate + H2O + NAD+ in the cytosol. 1-hydroxy-2-methyl-2-(E)-butenyl 4-diphosphate reductase (dmpp) (EC 1.17.1.2), encoded by ECNA114_0013.
- Dimethylallyl diphosphate + Isopentenyl diphosphate => Geranyl diphosphate + Diphosphate in the cytosol. Dimethylallyltranstransferase (EC 2.5.1.1), encoded by ispA.
- Geranyl diphosphate + Isopentenyl diphosphate => Farnesyl diphosphate + Diphosphate in the cytosol. Geranyltranstransferase (EC 2.5.1.10), encoded by ispA.
- Farnesyl diphosphate + H2O + Protoheme => Heme O + Diphosphate in the cytosol. Heme O synthase (EC 2.5.1.-), encoded by cyoE.
- Farnesyl diphosphate + 5 Isopentenyl diphosphate => All-trans-Octaprenyl diphosphate + 5 Diphosphate in the cytosol. Octaprenyl pyrophosphate synthase (EC 2.5.1.90), encoded by ispB.
- 1,4-Dihydroxy-2-naphthoate + H+ + All-trans-Octaprenyl diphosphate => 2-Demethylmenaquinol 8 + CO2 + Diphosphate in the cytosol. 1,4-dihydroxy-2-naphthoate octaprenyltransferase (EC 2.5.1.74), encoded by menA.
- 2-Demethylmenaquinol 8 + S-Adenosyl-L-methionine => S-Adenosyl-L-homocysteine + H+ + Menaquinol 8 in the cytosol. S-adenosylmethione:2-demthylmenaquinole methyltransferase (menaquinone 8) (EC 2.1.1.163), encoded by ubiE.
- 4-Hydroxybenzoate + All-trans-Octaprenyl diphosphate => 3-Octaprenyl-4-hydroxybenzoate + Diphosphate in the cytosol. Hydroxybenzoate octaprenyltransferase (EC 2.5.1.39), encoded by ubiA.
- 3-Octaprenyl-4-hydroxybenzoate + H+ => 2-Octaprenylphenol + CO2 in the cytosol. Octaprenyl-hydroxybenzoate decarboxylase (EC 4.1.1.98), encoded by ubiD and ubiX.
- 2-Octaprenylphenol + 0.5 O2 => 2-Octaprenyl-6-hydroxyphenol in the cytosol. 2-Octaprenylphenol hydroxylase, encoded by ubiB.
- 2-Octaprenyl-6-hydroxyphenol + S-Adenosyl-L-methionine => 2-Octaprenyl-6-methoxyphenol + S-Adenosyl-L-homocysteine + H+ in the cytosol. 2-octaprenyl-6-hydroxyphenol methylase (EC 2.1.1.222), encoded by ubiG.
- 2-Octaprenyl-6-methoxyphenol + 0.5 O2 => 2-Octaprenyl-6-methoxy-1,4-benzoquinol in the cytosol. 2-octaprenyl-6-methoxyphenol hydroxylase, encoded by ubiH.
- 2-Octaprenyl-6-methoxy-1,4-benzoquinol + S-Adenosyl-L-methionine => 2-Octaprenyl-3-methyl-6-methoxy- 1,4-benzoquinol + S-Adenosyl-L-homocysteine + H+ in the cytosol. 2-Octaprenyl-6-methoxy-benzoquinol methylase (EC 2.1.1.201), encoded by ubiE.
- 2-Octaprenyl-3-methyl-6-methoxy- 1,4-benzoquinol + 0.5 O2 => 2-Octaprenyl-3-methyl-5-hydroxy-6-methoxy-1,4-benzoquinol in the cytosol. 2-Octaprenyl-3-methyl-6-methoxy-1,4-benzoquinol hydroxylase, encoded by ubiF.
- 2-Octaprenyl-3-methyl-5-hydroxy-6-methoxy-1,4-benzoquinol + S-Adenosyl-L-methionine => S-Adenosyl-L-homocysteine + H+ + Ubiquinol-8 in the cytosol. 3-Dimethylubiquinonol 3-methyltransferase (EC 2.1.1.64), encoded by ubiG.
- 2-Octaprenyl-3-methyl-6-methoxy- 1,4-benzoquinol + 2 ATP + 3 H2O + NAD+ => 2-Octaprenyl-3-methyl-5-hydroxy-6-methoxy-1,4-benzoquinol + 2 ADP + 3 H+ + NADH + 2 Phosphate in the cytosol. 2-Octaprenyl-3-methyl-6-methoxy-1,4-benzoquinol hydroxylase (anaerobic), no gene assigned.
- 2-Octaprenyl-6-methoxyphenol + 2 ATP + 3 H2O + NAD+ => 2-Octaprenyl-6-methoxy-1,4-benzoquinol + 2 ADP + 3 H+ + NADH + 2 Phosphate in the cytosol. 2-octaprenyl-6-methoxyphenol hydroxylase (anaerobic), no gene assigned.
- 2-Octaprenylphenol + 2 ATP + 3 H2O + NAD+ => 2-Octaprenyl-6-hydroxyphenol + 2 ADP + 3 H+ + NADH + 2 Phosphate in the cytosol. 2-Octaprenylphenol hydroxylase (anaerobic), no gene assigned.
- Farnesyl diphosphate + 8 Isopentenyl diphosphate => 8 Diphosphate + Undecaprenyl diphosphate in the cytosol. Undecaprenyl diphosphate synthase (EC 2.5.1.31), encoded by ECNA114_0163.
- Isopentenyl diphosphate <=> Dimethylallyl diphosphate in the cytosol. Isopentenyl-diphosphate D-isomerase (EC 5.3.3.2), encoded by ECNA114_2930.
- 1-hydroxy-2-methyl-2-(E)-butenyl 4-diphosphate + H+ + NADH => H2O + Isopentenyl diphosphate + NAD+ in the cytosol. 1-hydroxy-2-methyl-2-(E)-butenyl 4-diphosphate reductase (ipdp) (EC 1.17.1.2), encoded by ECNA114_0013.
- 2-C-methyl-D-erythritol 2,4-cyclodiphosphate + NADH => 1-hydroxy-2-methyl-2-(E)-butenyl 4-diphosphate + H2O + NAD+ in the cytosol. 2C-methyl-D-erythritol 2,4 cyclodiphosphate dehydratase, encoded by gcpE.
- 1-deoxy-D-xylulose 5-phosphate + NAD+ + O-Phospho-4-hydroxy-L-threonine => CO2 + 2 H2O + H+ + NADH + Pyridoxine 5'-phosphate + Phosphate in the cytosol. Pyridoxine 5'-phosphate synthase, encoded by pdxA1 and pdxJ.
- NAD+ + Pyridoxine 5'-phosphate => H+ + NADH + Pyridoxal 5'-phosphate in the cytosol. Pyridoxine 5'-phosphate oxidase (anaerboic, no gene assigned.
- D-Alanine + Pyridoxal 5'-phosphate => Pyridoxamine 5'-phosphate + Pyruvate in the cytosol. D-alanine transaminase, encoded by glyA or ybjU.
- H2O + Pyridoxamine 5'-phosphate => Phosphate + Pyridoxamine in the cytosol. Hypothetical enyme (EC 3.1.3.74), no gene assigned.
- ATP + Pyridoxamine => ADP + H+ + Pyridoxamine 5'-phosphate in the cytosol. Pyridoxamine kinase (EC 2.7.1.35), encoded by pdxK.
- H2O + O2 + Pyridoxamine 5'-phosphate => Hydrogen peroxide + Ammonium + Pyridoxal 5'-phosphate in the cytosol. Pyridoxamine 5'-phosphate oxidase (EC 1.4.3.5), encoded by ECNA114_1686.
- L-Alanine + Pyridoxal 5'-phosphate => Pyridoxamine 5'-phosphate + Pyruvate in the cytosol. Alanine transaminase, encoded by ybjU or glyA.
- H2O + Pyridoxal 5'-phosphate => Phosphate + Pyridoxal in the cytosol. Pyridoxal 5-phosphate phosphatase (EC 3.1.3.74), encoded by cof or yigL or ybhA.
- ATP + Pyridoxal => ADP + H+ + Pyridoxal 5'-phosphate in the cytosol. Pyridoxal kinase (EC 2.7.1.35), encoded by ECNA114_1684 or pdxK.
- O2 + Pyridoxine 5'-phosphate => Hydrogen peroxide + Pyridoxal 5'-phosphate in the cytosol. Pyridoxine 5'-phosphate oxidase (EC 1.4.3.5), encoded by ECNA114_1686.
- H2O + Pyridoxine 5'-phosphate => Phosphate + Pyridoxine in the cytosol. Pyridoxine 5-phosphate phosphatase (EC 3.1.3.74), encoded by ybhA.
- ATP + Pyridoxine => ADP + H+ + Pyridoxine 5'-phosphate in the cytosol. Pyridoxine kinase (EC 2.7.1.35), encoded by pdxK.
- ATP + Dehydroglycine + 1-deoxy-D-xylulose 5-phosphate + H+ + IscS with bound sulfur + NADPH => 4-Methyl-5-(2-phosphoethyl)-thiazole + AMP + CO2 + 2 H2O + IscS sulfur acceptor protein + NADP+ + Diphosphate in the cytosol. Thiazole phosphate synthesis, encoded by yfhO and thiF and thiH and yajK and thiS.
- 2-Methyl-4-amino-5-hydroxymethylpyrimidine diphosphate + 4-Methyl-5-(2-phosphoethyl)-thiazole + H+ => Diphosphate + Thiamin monophosphate in the cytosol. Thiamine-phosphate diphosphorylase (EC 2.5.1.3), encoded by thiE.
- ATP + Thiamin monophosphate => ADP + Thiamine diphosphate in the cytosol. Thiamine-phosphate kinase (EC 2.7.4.16), encoded by thiL.
- H2O + Thiamine diphosphate => H+ + Phosphate + Thiamin monophosphate in the cytosol. Thiamin pyrophosphatase (EC 3.6.1.-, 3.6.1.15), encoded by ECNA114_1192.
- ADP + H+ + Thiamine diphosphate => Adenosine thiamine triphosphate + Phosphate in the cytosol. ThDP adenylyl transferase (EC 2.7.7), no gene assigned.
- L-Cysteine + IscS sulfur acceptor protein => L-Alanine + IscS with bound sulfur in the cytosol. ISC Cysteine desulfuration, encoded by yfhO.
- L-Alanine + Pimeloyl-[acyl-carrier protein] => 8-Amino-7-oxononanoate + Acyl carrier protein + CO2 in the cytosol. 8-amino-7-oxononanoate synthase (EC 2.3.1.47), encoded by bioF1.
- 8-Amino-7-oxononanoate + S-Adenosyl-L-methionine <=> S-Adenosyl-4-methylthio-2-oxobutanoate + 7,8-Diaminononanoate in the cytosol. Adenosylmethionine-8-amino-7-oxononanoate transaminase (EC 2.6.1.62), encoded by ECNA114_0706.
- ATP + CO2 + 7,8-Diaminononanoate => ADP + Dethiobiotin + 3 H+ + Phosphate in the cytosol. Dethiobiotin synthase (EC 6.3.3.3), encoded by bioD.
- [2Fe-2S] iron-sulfur cluster + S-Adenosyl-L-methionine + Dethiobiotin => [2Fe-1S] desulfurated iron-sulfur cluster + Biotin + 5'-Deoxyadenosine + H+ + L-Methionine in the cytosol. Biotin synthase, encoded by bioB.
- [2Fe-1S] desulfurated iron-sulfur cluster + IscS with bound sulfur + IscU scaffold protein => 4 H+ + IscS sulfur acceptor protein + IscU with bound [2Fe-2S] cluster in the cytosol. ISC [2Fe-2S] regeneration, encoded by yfhO and ECNA114_2608.
- FADH2 + 2 Fe2+ + 2 IscS with bound sulfur + IscU with bound [2Fe-2S] cluster => FAD + 6 H+ + 2 IscS sulfur acceptor protein + IscU with two bound [2Fe-2S] clusters in the cytosol. ISC [2Fe-2S] Synthesis II, encoded by cyaY and yfhO and ECNA114_2608.
- FADH2 + 2 H+ + IscU with two bound [2Fe-2S] clusters => FAD + IscU with bound [4Fe-4S] cluster in the cytosol. ISC [4Fe-4S] Reduction, encoded by ECNA114_2608.
- 4 H+ + IscU with bound [4Fe-4S] cluster => [4Fe-4S] iron-sulfur cluster + IscU scaffold protein in the cytosol. ISC [4Fe-4S] Transfer, encoded by yfhF and ECNA114_2608.
- 2 [4Fe-4S] iron-sulfur cluster + Hydrogen peroxide + 2 H+ => 2 [3Fe-4S] damaged iron-sulfur cluster + 2 Iron (Fe3+) + 2 H2O in the cytosol. Iron-sulfur cluster damage (peroxide, spontaneous), spontaneous (no gene).
- [3Fe-4S] damaged iron-sulfur cluster + Fe2+ => [4Fe-4S] iron-sulfur cluster in the cytosol. Iron-sulfur cluster repair, encoded by ytfE.
- 2 [4Fe-4S] iron-sulfur cluster + 2 H+ + 2 Nitric oxide => 2 [3Fe-4S] damaged iron-sulfur cluster + 2 Iron (Fe3+) + H2O + Nitrous oxide in the cytosol. Iron-sulfur cluster damage (nitrous oxide, spontaneous), spontaneous (no gene).
- FADH2 + 2 Iron (Fe3+) => FAD + 2 Fe2+ + 2 H+ in the cytosol. Fe(III) reduction, encoded by fre.
- Fe2+ + Protoporphyrin => 2 H+ + Protoheme in the cytosol. Ferrochelatase (EC 4.99.1.1), encoded by hemH.
- FADH2 + 2 Fe2+ + 2 IscS with bound sulfur + IscU scaffold protein => FAD + 6 H+ + 2 IscS sulfur acceptor protein + IscU with bound [2Fe-2S] cluster in the cytosol. ISC [2Fe-2S] Synthesis, encoded by cyaY and yfhO and ECNA114_2608.
- 4 H+ + IscU with bound [2Fe-2S] cluster => [2Fe-2S] iron-sulfur cluster + IscU scaffold protein in the cytosol. ISC [2Fe-2S] Transfer, encoded by yfhF and ECNA114_2608.
- ATP + FADH2 + 2 Fe2+ + H2O + SufBCD scaffold complex + 2 SufSE with bound sulfur => ADP + FAD + 7 H+ + Phosphate + SufBCD with bound [2Fe-2S] cluster + 2 SufSE sulfur acceptor complex in the cytosol. SUF [2Fe-2S] Synthesis, encoded by cyaY and ynhE and sufC and ynhC and ynhA and ECNA114_1727.
- ATP + FADH2 + 2 Fe2+ + H2O + SufBCD with bound [2Fe-2S] cluster + 2 SufSE with bound sulfur => ADP + FAD + 7 H+ + Phosphate + SufBCD with two bound [2Fe-2S] clusters + 2 SufSE sulfur acceptor complex in the cytosol. SUF [2Fe-2S] Synthesis II, encoded by cyaY and ynhE and sufC and ynhC and ynhA and ECNA114_1727.
- FADH2 + 2 H+ + SufBCD with two bound [2Fe-2S] clusters => FAD + SufBCD with bound [4Fe-4S] cluster in the cytosol. SUF [4Fe-4S] Reduction, encoded by ynhE and sufC and ynhC.
- 4 H+ + SufBCD with bound [4Fe-4S] cluster => [4Fe-4S] iron-sulfur cluster + SufBCD scaffold complex in the cytosol. SUF [4Fe-4S] Transfer, encoded by sufA and ynhE and sufC and ynhC.
- [4Fe-4S] iron-sulfur cluster + 2 S-Adenosyl-L-methionine + H+ + NAD+ + Octanoate (protein bound) => [2Fe-2S] iron-sulfur cluster + 2 5'-Deoxyadenosine + 2 Fe2+ + Lipoate (protein bound) + 2 L-Methionine + NADH in the cytosol. Lipoate synthase, encoded by ECNA114_0567.
- 5'-Deoxyadenosine + H2O => 5'-deoxyribose + Adenine in the cytosol. 5'-deoxyadenosine nuclosidase, encoded by ECNA114_0150.
- Fe2+ + Sirohydrochlorin => 3 H+ + Siroheme in the cytosol. Sirohydrochlorin ferrochelatase (EC 4.99.1.4), encoded by cysG.
- [2Fe-1S] desulfurated iron-sulfur cluster + ATP + H2O + SufBCD scaffold complex + SufSE with bound sulfur => ADP + 5 H+ + Phosphate + SufBCD with bound [2Fe-2S] cluster + SufSE sulfur acceptor complex in the cytosol. SUF [2Fe-2S] regeneration, encoded by ynhE and sufC and ynhC and ynhA and ECNA114_1727.
- 4 H+ + SufBCD with bound [2Fe-2S] cluster => [2Fe-2S] iron-sulfur cluster + SufBCD scaffold complex in the cytosol. SUF [2Fe-2S] Transfer, encoded by sufA and ynhE and sufC and ynhC.
- L-Cysteine + SufSE sulfur acceptor complex => L-Alanine + SufSE with bound sulfur in the cytosol. SUF Cysteine desulfuration, encoded by ynhA and ECNA114_1727.
- IscS with bound sulfur + MoaD Protein with bound AMP + NADH => AMP + IscS sulfur acceptor protein + MoaD Protein with thiocarboxylate + NAD+ in the cytosol. MoaD sulfuration (nadh, assumed), encoded by yfhO and moaD.
- Cyclic pyranopterin monophosphate + Copper + 2 MoaD Protein with thiocarboxylate => 5 H+ + 2 MoaD Protein with carboxylate + Molybdopterin in the cytosol. Molybdopterin synthase, encoded by moaD and moaE.
- ATP + H+ + MoaD Protein with carboxylate => MoaD Protein with bound AMP + Diphosphate in the cytosol. Molybdopterin synthase sulfurylase, encoded by moeB.
- ATP + H+ + Molybdopterin => Adenylated molybdopterin + Diphosphate in the cytosol. Molybdopterin adenylyltransferase (EC 2.7.7.75), encoded by mogA.
- Molybdenum cofactor + Adenylated molybdopterin => AMP + Bis-molybdenum cofactor + Copper in the cytosol. Bis-molybdenum cofactor synthase, encoded by moeA.
- Bis-molybdenum cofactor + GTP + H+ => Bis-molybdopterin mono-guanine dinucleotide + Diphosphate in the cytosol. Bis-molybdopterin guanine dinucleotide synthase (single GDP), encoded by mobA1.
- Bis-molybdopterin mono-guanine dinucleotide + GTP + H+ => Bis-molybdopterin guanine dinucleotide + Diphosphate in the cytosol. Bis-molybdopterin guanine dinucleotide synthase, encoded by mobA1.
- Adenylated molybdopterin + Tungsten binding cofactor => AMP + Tungsten bispterin cofactor + Copper in the cytosol. Tungsten bispterin cofactor synthase, encoded by moeA.
- Tungsten bispterin cofactor + GTP + H+ => Tungsten bispterin cofactor mono-guanine dinucleotide + Diphosphate in the cytosol. Tungsten bispterin guanine dinucleotide synthase (single GDP), encoded by mobA1.
- Tungsten bispterin cofactor mono-guanine dinucleotide + GTP + H+ => Tungsten bispterin cofactor guanine dinucleotide + Diphosphate in the cytosol. Tungsten bispterin guanine dinucleotide synthase, encoded by mobA1.
- 2 H+ + Molybdate + Adenylated molybdopterin => AMP + Copper + H2O + Molybdenum cofactor in the cytosol. Molybdenum cofactor synthase, encoded by moeA.
- CTP + H+ + Molybdenum cofactor => Molybdopterin cytosine dinucleotide + Diphosphate in the cytosol. Molybdopterin cytidine dinucleotide synthase, encoded by ygfJ.
- GTP + H+ + Molybdenum cofactor => Molybdopterin guanine dinucleotide + Diphosphate in the cytosol. Molybdopterin guanine dinucleotide synthase, encoded by mobA1.
- 2 H+ + Adenylated molybdopterin + Tungstate => AMP + Copper + H2O + Tungsten binding cofactor in the cytosol. Tungsten pterin cofactor synthase, encoded by moeA.
- ATP + L-Cysteine + 1-deoxy-D-xylulose 5-phosphate + L-Tyrosine => 4-Hydroxy-benzyl alcohol + 4-Methyl-5-(2-phosphoethyl)-thiazole + L-Alanine + AMP + CO2 + H2O + H+ + Diphosphate in the cytosol. Thiazole phosphate synthesis, encoded by yfhO and thiF and (thiH and thiG) and yajK and thiS.
- ATP + L-Cysteine + L-Glutamate => ADP + Gamma-L-Glutamyl-L-cysteine + H+ + Phosphate in the cytosol. Gamma-glutamylcysteine synthetase (EC 6.3.2.2), encoded by gshA.
- ATP + Gamma-L-Glutamyl-L-cysteine + Glycine => ADP + Reduced glutathione + H+ + Phosphate in the cytosol. Glutathione synthetase (EC 6.3.2.3), encoded by gshB.
- Formaldehyde + Reduced glutathione <=> Hydroxymethylglutathione in the cytosol. Formaldehyde glutathione ligase (spontaneous) (EC 4.4.1.22), spontaneous (no gene).
- Hydroxymethylglutathione + NAD+ <=> S-Formylglutathione + H+ + NADH in the cytosol. Formaldehyde dehydrogenase (EC 1.1.1.284), encoded by adhC.
- S-Formylglutathione + H2O => Formate + Reduced glutathione + H+ in the cytosol. S-Formylglutathione hydralase (EC 3.1.2.12), encoded by yaiM or yaiM1.
- Oxidized glutathione + H+ + NADPH <=> 2 Reduced glutathione + NADP+ in the cytosol. Glutathione oxidoreductase (EC 1.8.1.7), encoded by gor.
- ATP + L-Glutamate + TRNA (Glu) => AMP + L-Glutamyl-tRNA(Glu) + Diphosphate in the cytosol. Glutamyl-tRNA synthetase (EC 6.1.1.17, 6.1.1.24), encoded by gltX.
- L-Glutamyl-tRNA(Glu) + H+ + NADPH => L-Glutamate 1-semialdehyde + NADP+ + TRNA (Glu) in the cytosol. Glutamyl-tRNA reductase (EC 1.2.1.70), encoded by hemA.
- L-Glutamate 1-semialdehyde <=> 5-Amino-4-oxopentanoate in the cytosol. Glutamate-1-semialdehyde aminotransferase (EC 5.4.3.8), encoded by hemL.
- 2 5-Amino-4-oxopentanoate => 2 H2O + H+ + Porphobilinogen in the cytosol. Porphobilinogen synthase (EC 4.2.1.24), encoded by ECNA114_0346.
- H2O + 4 Porphobilinogen => Hydroxymethylbilane + 4 Ammonium in the cytosol. Hydroxymethylbilane synthase (EC 2.5.1.61, 4.3.1.8), encoded by hemD.
- Hydroxymethylbilane => H2O + Uroporphyrinogen III in the cytosol. Uroporphyrinogen-III synthase (EC 4.2.1.75), encoded by hemX2.
- 2 S-Adenosyl-L-methionine + Uroporphyrinogen III => 2 S-Adenosyl-L-homocysteine + Dihydrosirohydrochlorin + H+ in the cytosol. Uroporphyrinogen methyltransferase (EC 2.1.1.107), encoded by hemX1 or cysG.
- Dihydrosirohydrochlorin + NAD+ => H+ + NADH + Sirohydrochlorin in the cytosol. Sirohydrochlorin dehydrogenase (NAD) (EC 1.3.1.76), encoded by cysG.
- Co2+ + Dihydrosirohydrochlorin => Cobalt-precorrin-2 + 2 H+ in the cytosol. Sirohydrochlorin cobaltochelatase (EC 4.99.1.3), encoded by cysG.
- 4 H+ + Uroporphyrinogen III => 4 CO2 + Coproporphyrinogen III in the cytosol. Uroporphyrinogen decarboxylase (uroporphyrinogen III) (EC 4.1.1.37), encoded by hemE.
- Coproporphyrinogen III + 2 H+ + O2 => 2 CO2 + 2 H2O + Protoporphyrinogen IX in the cytosol. Coproporphyrinogen oxidase (O2 required) (EC 1.3.3.3), encoded by hemF.

Subsystem: Cofactor and Prosthetic Group Biosynthesis